 thiosulfate sulfurtransferase

Organism: Escherichia coli K-12

Subunits
Thiosulfate sulfurtransferase glpE (glpE, UniProt P0A6V5), 2 copies, EC 2.8.1.1. Involved in thiosulfate sulfurtransferase activity. Catalyzes, although with low efficiency, the sulfur transfer reaction from thiosulfate to cyanide. The relatively low affinity of glpE for both thiosulfate and cyanide suggests that these compounds are not the physiological substrates. Thioredoxin 1 or related dithiol proteins could instead be the physiological sulfur-acceptor substrate. Possible association with the metabolism of glycerol-phosphate remains to be elucidated.
Thiosulfate sulfurtransferase PspE (pspE, UniProt P23857), EC 2.8.1.1. Inorganic ion transport and metabolism. The phage shock protein (psp) operon (pspABCDE) may play a significant role in the competition for survival under nutrient- or energy-limited conditions. PspE catalyzes the sulfur-transfer reaction from thiosulfate to cyanide, to form sulfite and thiocyanate. Also able to use dithiol (dithiothreitol) as an alternate sulfur acceptor. Also possesses a very low mercaptopyruvate sulfurtransferase activity.
3-mercaptopyruvate sulfurtransferase (sseA, UniProt P31142), EC 2.8.1.2. Involved in thiosulfate sulfurtransferase activity. Transfers a sulfur ion to cyanide or to other thiol compounds. Also has weak rhodanese activity (130-fold lower). Its participation in detoxification of cyanide may be small. May be involved in the enhancement of serine sensitivity.
Inner membrane protein YgaP (ygaP, UniProt P55734)

Reactions catalysed
Cyanide + Thiosulfate => Thiocyanate + Sulfite + Hydrogen Ion
Hydrogen cyanide + Thiosulfate => Thiocyanate + Sulfite + 2 Hydrogen Ion